MNXR183123: reaction in the MetaNetX namespace

Reaction: GDP (MNXM1103285) + (Gal)4 (Glc)1 (GlcNAc)3 (LFuc)3 (Cer)1 (MNXM163062) = GDP-L-fucose (MNXM1106004) + a neolactoside VI(2)-alpha-Fuc,IV(6)-beta-[Fuc-alpha-(1->2)-Gal-beta-(1->4)-GlcNAc]-nLc6Cer(d18:1(4E)) (MNXM41358)
Not balanced or not checked.

The same reaction in each source database:
- ModelSEED rxn39659: GDP-L-fucose + (Gal)4(Glc)1(GlcNAc)3(LFuc)2(Cer)1 = GDP + (Gal)4(Glc)1(GlcNAc)3(LFuc)3(Cer)1
